A KEGG ortholog group

Functional classification
- KEGG Orthology (KO) > Brite Hierarchies > Protein families: signaling and cellular processes > Transporters
- Transporters > Other transporters > Electrochemical potential-driven transporters

This ortholog is Na+:H+ antiporter.
KEGG ortholog K26730
Symbol: napA, nhaS3, nhaS5, gerN

Genes in model organisms
- Synechocystis sp. PCC 6803: sll0689, napA

Cross-references
- COG: COG0475
- TC: 2.A.37.2

References
- Southworth TW et al. GerN, an endospore germination protein of Bacillus cereus, is an Na(+)/H(+)-K(+) antiporter. J Bacteriol 183:5896-903 (2001) doi:10.1128/JB.183.20.5896-5903.2001
- Tani K et al. Cloning and sequencing of the spore germination gene of Bacillus megaterium ATCC 12872: similarities to the NaH-antiporter gene of Enterococcus hirae. Microbiol Immunol 40:99-105 (1996) PMID:8867604
- Tsunekawa K et al. Identification and characterization of the Na+/H+ antiporter Nhas3 from the thylakoid membrane of Synechocystis sp. PCC 6803. J Biol Chem 284:16513-16521 (2009) doi:10.1074/jbc.M109.001875
- Lee C et al. A two-domain elevator mechanism for sodium/proton antiport. Nature 501:573-7 (2013) doi:10.1038/nature12484
- Elanskaya IV et al. Functional analysis of the Na+/H+ antiporter encoding genes of the cyanobacterium Synechocystis PCC 6803. Biochemistry (Mosc) 67:432-40 (2002) doi:10.1023/a:1015281906254
